MIBiG BGC0000850: γ-butyrolactone

Organism: Streptomyces acidiscabies (NCBI taxon 42234)
Biosynthetic class: other
Locus: FJ821515.1
Annotation: completeness unknown, quality questionable.

Compounds
- γ-butyrolactone: C4H6O2, 86.0368 Da; SMILES C1CC(=O)OC1; bioactivity: regulatory, signalling

Genes, in cluster order
- sabR (ACO51011.1): SabR. predicted role: regulatory
- sabA (ACO51012.1): SabA. predicted role: biosynthetic; domains AfsA
- sabS (ACO51013.1): SabS. predicted role: regulatory

References: PMID 19465647